MNXR207103: reaction in the MetaNetX namespace

Reaction: beta-D-mannose 6-phosphate (MNXM1103551) + dADP (MNXM735047) = D-mannose (MNXM1364107) + H(+) (MNXM1) + dATP (MNXM286)
Mass and charge balanced.

The same reaction in each source database:
- VMH r0361: D-Mannose + dATP => h + D-Mannose 6-phosphate + dADP
